Proposed signalling pathway triggered by NB and cisplatin in U251 cells
Natural borneol sensitizes human glioma cells to cisplatin-induced apoptosis by triggering ROS-mediated oxidative damage and regulation of MAPKs and PI3K/AKT pathway. Wen-qiang Cao, et al. Pharm Biol. 2020;58(1):72-79. PMC6970185, F6

Proposed signalling pathway triggered by NB and cisplatin in U251 cells. NB synergistically enhances the anticancer efficacy of cisplatin through induction of ROS overproduction. The accumulation of intracellular ROS activates DNA damage-mediated downstream signalling transduction and regulates pro-apoptosis MAPK family members and pro-survival kinase Akt, leading to the obvious enhancement of apoptosis.
